# Tetrodotoxin
KEGG compound C11692
Also called: TTX

[Properties]
- Formula: C11H17N3O8
- Exact mass: 319.1016
- Mol weight: 319.27

[Classification]
- Natural toxins > Marine biotoxins > Others > Tetrodotoxins

[Cross-references]
- CAS: 4368-28-9
- PubChem: 13857
- ChEBI: 182163 9506
- J-GLOBAL: J76.209A
